Pathway figure: Postsynaptic receptors for AB oligomers affect different signaling pathways
Paper: Postsynaptic Receptors for Amyloid-β Oligomers as Mediators of Neuronal Damage in Alzheimer’s Disease. Margarita C. Dinamarca, et al. Front Physiol. 2012;3:464. PMC3526732, Figure 1
Text mining of the figure suggests these Homo sapiens genes: MAPK14, GRM8, MAPK9, GRM6, GRM5, GRIN2A, CREB3L4, CREB5, CREB3L1, GRM1, CREM, CREB3L3, GRM7, GRM4, MAPK1, GRM2, GRIN2D, GRIN2C, ATF2, GRIN1, MAPK13, CREB1, ATF1, GRIN3B, CREB3L2, MAPK12, GRM3, MAPK3, MAPK10, MAPK11, GRIN3A, CREB3, MAPK8, GRIN2B, MMEL1

Caption: Postsynaptic receptors for Aβ oligomers affect different signaling pathways. The scheme shows that the binding of Aβ oligomers to different postsynaptic receptors might trigger synaptotoxicity and consequent neuronal death by activating different signaling pathways, as indicated, only in the case of NL-1 (neuroligin-1) and the PrPc (cellular prion protein), the precise pathway is not known. p75 (p75 receptor of neurotrophin), α7-nAChR (α7-nicotinic acetylcholine receptor), NMDAR (N-Methyl-D-aspartate receptor), and mGluR (metabotropic glutamate receptors), the signaling pathway is already known. In the case of the α7-nAChR, recent studies from our laboratory also implicated the Wnt signaling pathway.
